# LIGHT signalling
Organism: Mus musculus
Source: CellChatDB v2

Ligand -> receptor pairs (+ joins subunits):
Tnfsf14 -> Ltbr (secreted signaling; KEGG: mmu04060)
Tnfsf14 -> Tnfrsf14 (secreted signaling; KEGG: mmu04060)

Ligand-side genes: Tnfsf14 (Tumor necrosis factor ligand superfamily member 14)
Receptor genes: Ltbr (Tumor necrosis factor receptor superfamily member 3); Tnfrsf14 (Tumor necrosis factor receptor superfamily member 14)